# PERICYCLE

Organism: Arabidopsis thaliana
Source: PlantGSEA

PO:0006203 pericycle

Genes (52):
- CPC (Homeodomain-like superfamily protein)
- AT4G00940 (Dof-type zinc finger DNA-binding family protein)
- ARABIDILLO-1 (ARABIDILLO-1)
- ARF2 (auxin response factor 2)
- AFB3 (auxin signaling F-box 3)
- SIAR1 (nodulin MtN21 /EamA-like transporter family protein)
- NCED2 (nine-cis-epoxycarotenoid dioxygenase 2)
- FRD3 (MATE efflux family protein)
- OBP2 (Dof-type zinc finger DNA-binding family protein)
- NRT1.5 (nitrate transporter 1.5)
- TIP2;3 (tonoplast intrinsic protein 2;3)
- UPS5 (ureide permease 5)
- TMO6 (TARGET OF MONOPTEROS 6)
- HP6 (histidine phosphotransfer protein 6)
- bZIP5 (basic leucine-zipper 5)
- QQT1 (P-loop containing nucleoside triphosphate hydrolases superfamily protein)
- CLE18 (CLAVATA3/ESR-RELATED 18)
- PERK14 (Protein kinase superfamily protein)
- CIPK16 (CBL-interacting protein kinase 16)
- bZIP6 (basic leucine-zipper 6)
- RD26 (NAC (No Apical Meristem) domain transcriptional regulator superfamily protein)
- VLN1 (villin-like 1)
- ESL1 (ERD (early response to dehydration) six-like 1)
- WOX14 (WUSCHEL related homeobox 14)
- ACT12 (actin-12)
- GRF1 (general regulatory factor 1)
- KNAT3 (homeobox protein knotted-1-like 3)
- PCN (Transducin family protein / WD-40 repeat family protein)
- GAMMA-TIP (gamma tonoplast intrinsic protein)
- NCED3 (nine-cis-epoxycarotenoid dioxygenase 3)
- CR4 (crinkly4)
- CLE7 (CLAVATA3/ESR-RELATED 7)
- KNAT4 (homeobox protein knotted-1-like 4)
- WOX13 (WUSCHEL related homeobox 13)
- CLE3 (CLAVATA3/ESR-RELATED 3)
- GATA23 (GATA transcription factor 23)
- HCA2 (Dof-type zinc finger DNA-binding family protein)
- AT1G22270 (Trm112p-like protein)
- SOS1 (sodium proton exchanger, putative (NHX7) (SOS1))
- IDD14 (indeterminate(ID)-domain 14)
- CLE4 (CLAVATA3/ESR-RELATED 4)
- YSL2 (YELLOW STRIPE like 2)
- BOR1 (HCO3- transporter family)
- BZIP9 (basic leucine zipper 9)
- ASA1 (anthranilate synthase alpha subunit 1)
- SDG4 (SET domain group 4)
- AT3G43430 (RING/U-box superfamily protein)
- CEG (F-box and associated interaction domains-containing protein)
- ASB1 (anthranilate synthase beta subunit 1)
- TIP2;2 (tonoplast intrinsic protein 2;2)
- ABCB19 (ATP binding cassette subfamily B19)
- AT2G28810 (Dof-type zinc finger DNA-binding family protein)

Collection: other
